MNXR182379: RXN66-310.c.metaexp.NAD_NADH

Reaction: NADH (MNXM10) + H(+) (MNXM1) + 4,4-dimethyl-5alpha-cholesta-8,24-dien-3beta-ol (MNXM37116) + O2 (MNXM735438) = 4alpha-hydroxymethyl-4beta-methylzymosterol (MNXM738830) + NAD(+) (MNXM8) + H2O (WATER)
Mass and charge balanced.
Compounds:
- NADH (MNXM10; chebi:57945), C21H27N7O14P2, charge -2, SMILES NC(=O)C1=CN([C@@H]2O[C@H](COP(=O)([O-])OP(=O)([O-])OC[C@H]3O[C@@H](N4C=NC5=C4N=CN=C5N)[C@H](O)[C@@H]3O)[C@@H](O)[C@H]2O)C=CC1
- H(+) (MNXM1; mnx:PROTON), H, charge 1, SMILES [H+]
- 4,4-dimethyl-5alpha-cholesta-8,24-dien-3beta-ol (MNXM37116; chebi:18364), C29H48O, charge 0, SMILES CC(C)=CCC[C@@H](C)[C@H]1CC[C@H]2C3=C(CC[C@]12C)[C@@]1(C)CC[C@H](O)C(C)(C)[C@@H]1CC3
- O2 (MNXM735438; chebi:15379), O2, charge 0, SMILES O=O
- 4alpha-hydroxymethyl-4beta-methylzymosterol (MNXM738830; chebi:87289), C29H48O2, charge 0, SMILES CC(C)=CCC[C@@H](C)[C@H]1CC[C@H]2C3=C(CC[C@]12C)[C@@]1(C)CC[C@H](O)[C@@](C)(CO)[C@@H]1CC3
- NAD(+) (MNXM8; chebi:57540), C21H26N7O14P2, charge -1, SMILES NC(=O)C1=CC=C[N+]([C@@H]2O[C@H](COP(=O)([O-])OP(=O)([O-])OC[C@H]3O[C@@H](N4C=NC5=C4N=CN=C5N)[C@H](O)[C@@H]3O)[C@@H](O)[C@H]2O)=C1
- H2O (WATER; mnx:WATER), H2O, charge 0, SMILES [H]O[H]
EC numbers: 1.14.13.72 (Transferred entry: 1.14.18.9)

The same reaction in each source database:
- ModelSEED rxn37505 (RXN66-310.c.metaexp.NAD_NADH): NADH + O2 + H+ + 14-Demethyllanosterol = H2O + NAD + 4alpha-hydroxymethyl-4beta-methyl-5alpha-cholesta-8,24-dien-3beta-ol
- ModelSEED rxn37507 (RXN66-310.e.metaexp.NAD_NADH): NADH + O2 + H+ + 14-Demethyllanosterol = H2O + NAD + 4alpha-hydroxymethyl-4beta-methyl-5alpha-cholesta-8,24-dien-3beta-ol
- ModelSEED rxn37509 (RXN66-310.r.metaexp.NAD_NADH): NADH + O2 + H+ + 14-Demethyllanosterol = H2O + NAD + 4alpha-hydroxymethyl-4beta-methyl-5alpha-cholesta-8,24-dien-3beta-ol
